# Rv0681 regulon

Organism: Mycobacterium tuberculosis H37Rv
Source: CoryneRegNet 7

Activated targets (1):
Operon starting at Rv3529c
  - Rv3531c, hypothetical protein: experimental (Minch et al. 2015), PMID 25581030

Regulator gene: transcriptional regulator
